ADAM23
Organism: Homo sapiens
Identifier: O75077
Protein name: Disintegrin and metalloproteinase domain-containing protein 23

Regulation collected from pathway and interaction resources:
1. LGI3 (Leucine-rich repeat LGI family member 3) acts on ADAM23 [connectomeDB2020; PMID 20220021, 22405860]
2. LGI4 (Leucine-rich repeat LGI family member 4) acts on ADAM23 [connectomeDB2020; PMID 18974846, 20220021]
3. ITGA5 (Integrin alpha-5) acts on ADAM23 [HPMR; PMID 10749942]
4. ITGB3 (Integrin beta-3) acts on ADAM23 [HPMR; PMID 10749942]
5. LGI1 (Leucine-rich glioma-inactivated protein 1) acts on ADAM23 [connectomeDB2020; PMID 18974846]
6. LGI2 (Leucine-rich repeat LGI family member 2) acts on ADAM23 [connectomeDB2020; PMID 21829378]
7. AR (Androgen receptor) regulates transcription of ADAM23 [HTRIdb; PMID 20610535]
8. FOXP3 (Forkhead box protein P3) regulates transcription of ADAM23 [HTRIdb; PMID 20554955]
9. SP1 (Transcription factor Sp1) induces transcription of ADAM23 [TRRUST, DoRothEA confidence D; PMID 20851106]
10. hsa-miR-372-3p targets the mRNA of ADAM23 [miRTarBase; PMID 35003396]
11. Binding partners, no direction known: PRNP [HPRD, InnateDB, SPIKE; PMID 15146195, 19477226, 16713569]; PRNP [HPRD, InnateDB, SPIKE; PMID 15146195, 19477226, 16713569]

Intercellular roles and location: adhesion, cell adhesion, cell surface, cell surface enzyme, cell surface ligand, ecm regulator, extracellular, plasma membrane, plasma membrane transmembrane, receptor, secreted, transmembrane, transmembrane predicted